MNXR192392: Palmitoyl-CoA:oxygen 2-oxidoreductase

Reaction: (2E)-hexadecenoyl-CoA + FADH2 + 2 H(+) = hexadecanoyl-CoA + FAD
Mass and charge balanced.
EC numbers: 1.3.3.6 (acyl-CoA oxidase); 1.3.8.7 (medium-chain acyl-CoA dehydrogenase); 1.3.8.8 (long-chain-acyl-CoA dehydrogenase); 1.3.8.9 (very-long-chain acyl-CoA dehydrogenase); 1.3.99.-; 1.3.99.13 (Transferred entry: 1.3.8.8); 1.3.99.3 (Transferred entry: 1.3.8.7, 1.3.8.8 and 1.3.8.9)

The same reaction in each source database:
- BiGG ACOA160OR (Palmitoyl-CoA:oxygen 2-oxidoreductase): Trans-Hexadec-2-enoyl-CoA + Flavin adenine dinucleotide reduced = Palmitoyl-CoA (n-C16:0CoA) + Flavin adenine dinucleotide oxidized
- BiGG ACOAD7f (Acyl-CoA dehydrogenase (hexadecanoyl-CoA)): Flavin adenine dinucleotide reduced + Trans-Hexadec-2-enoyl-CoA = Flavin adenine dinucleotide oxidized + Palmitoyl-CoA (n-C16:0CoA)
- BiGG ACOADH160_m (Acyl-CoA dehydrogenase (16:0)): Flavin adenine dinucleotide reduced + Trans-Hexadec-2-enoyl-CoA = Flavin adenine dinucleotide oxidized + Palmitoyl-CoA (n-C16:0CoA)
- KEGG R01279 (palmitoyl-CoA:electron-transfer flavoprotein 2,3-oxidoreductase): Palmitoyl-CoA + FAD <=> trans-Hexadec-2-enoyl-CoA + FADH2
- Rhea 30747: hexadecanoyl-CoA + FAD + H(+) = (2E)-hexadecenoyl-CoA + FADH2
- SABIO-RK 1495: FAD + Palmitoyl-CoA = FADH2 + trans-Hexadec-2-enoyl-CoA
- ModelSEED rxn00946 (Palmitoyl-CoA:oxygen 2-oxidoreductase; R01279; R_Palmitoyl_CoA_oxygen_2_oxidoreductase; acyl-CoA dehydrogenase (hexadecanoyl-CoA); acyl-coa dehydrogenase (c16:0); palmitoyl-CoA:electron-transfer flavoprotein 2,3-oxidoreductase): FAD + Palmitoyl-CoA = FADH2 + (2E)-Hexadecenoyl-CoA
- ModelSEED rxn31416 (R_Palmitoyl_CoA_oxygen_2_oxidoreductase; Palmitoyl-CoA:oxygen 2-oxidoreductase; R_R01279_x; acyl-CoA dehydrogenase (hexadecanoyl-CoA); acyl-coa dehydrogenase (c16:0); palmitoyl-CoA:electron-transfer flavoprotein 2,3-oxidoreductase): FAD + Palmitoyl-CoA = FADH2 + (2E)-Hexadecenoyl-CoA
- VMH ACOAD7f: Flavin adenine dinucleotide oxidized + Palmitoyl-CoA (n-C16:0CoA) => Flavin adenine dinucleotide reduced + trans-Hexadec-2-enoyl-CoA
- VMH ACOAD7fi: Flavin adenine dinucleotide oxidized + Palmitoyl-CoA (n-C16:0CoA) => Flavin adenine dinucleotide reduced + trans-Hexadec-2-enoyl-CoA
- VMH HMR_3121: Flavin adenine dinucleotide oxidized + Palmitoyl-CoA (n-C16:0CoA) => Flavin adenine dinucleotide reduced + trans-Hexadec-2-enoyl-CoA
